CCA1, protein CCA1 (Arabidopsis thaliana)
=========================================

Lipid-related gene in the LIPID MAPS Proteome Database (LMP011085). Gene ID 819296.

KEGG pathways: Circadian rhythm - plant
GO function: DNA binding (IDA); chromatin binding (IEA); sequence-specific DNA binding (IDA); sequence-specific DNA binding transcription factor activity (ISS)
GO process: circadian rhythm (IMP); long-day photoperiodism, flowering (IGI); negative regulation of circadian rhythm (IMP); negative regulation of transcription, DNA-templated (IMP); positive regulation of transcription, DNA-templated (IMP); regulation of protein homodimerization activity (IMP); response to abscisic acid (IEP); response to auxin (IEP); response to cadmium ion (IEP); response to cold (IGI); response to ethylene (IEP); response to gibberellin (IEP); response to jasmonic acid (IEP); response to organonitrogen compound (IEP); response to salicylic acid (IEP); response to salt stress (IEP); transcription, DNA-templated (IEA)
GO component: nucleus (IDA)